Dram1 mouse PMID:32582984
GO-CAM causal activity model. Organism: Mus musculus.
Gene products: Dram1

Steps, upstream to downstream:
1. activity of Dram1 [direct assay: PMID 32582984]
   is causally upstream of or within step 2 (response to oxidative stress) [direct assay: PMID 32582984]
2. response to oxidative stress
   occurs in: placenta [PMID 32582984]
3. activity of Dram1 [direct assay: PMID 32582984]
   is causally upstream of or within step 4 (protein metabolic process) [direct assay: PMID 32582984]
4. protein metabolic process
   occurs in: urine [PMID 32582984]
5. activity of Dram1 [direct assay: PMID 32582984]
   is causally upstream of or within step 6 (lipid metabolic process) [direct assay: PMID 32582984]
6. lipid metabolic process
   occurs in: blood [PMID 32582984]
7. activity of Dram1 [direct assay: PMID 32582984]
   is causally upstream of or within mitophagy [direct assay: PMID 32582984]
8. activity of Dram1 [direct assay: PMID 32582984]
   is causally upstream of or within mitochondrial fusion [direct assay: PMID 32582984]
9. activity of Dram1 [direct assay: PMID 32582984]
   is causally upstream of or within mitochondrial fission [direct assay: PMID 32582984]